4-benzoylpyridine
Homo sapiens, Comparative Toxicogenomics Database, MeSH C066738

Interactions in context:
- [S-Nitrosoglutathione binds to CBR1 protein] inhibits the reaction [CBR1 protein results in increased metabolism of 4-benzoylpyridine] (PMID 23295225)
